MNXR160706: Phytosphingosine Transport, from Golgi to Cytosol (Flippase?)

Reaction: (4R)-hydroxysphinganine [side 1] = (4R)-hydroxysphinganine [side 2]
Mass and charge balanced. Transport between compartments.
Compounds:
- (4R)-hydroxysphinganine (MNXM1104918; chebi:64124), C18H40NO3, charge 1, SMILES CCCCCCCCCCCCCC[C@@H](O)[C@@H](O)[C@@H]([NH3+])CO

The same reaction in each source database:
- BiGG PHSPHINGStg (Phytosphingosine Transport, from Golgi to Cytosol (Flippase?)): Phytosphingosine [cytosol] = Phytosphingosine [Golgi]
- BiGG PHSPHINGStr (Phytosphingosine Transport, from Er to Cytosol (Flippase?)): Phytosphingosine [cytosol] = Phytosphingosine [endoplasmic reticulum]
